# SCS7, fatty acid alpha-hydroxylase (Saccharomyces cerevisiae S288c)

Lipid-related gene in the LIPID MAPS Proteome Database (LMP007220). Gene ID 855315. UniProt Q03529.

Synonyms: FAH1
EC Number: 1.-.-.-
Cofactor: Name=Fe cation; Xref=ChEBI:CHEBI:24875; Evidence= ;
Cofactor: Name=Fe cation; Xref=ChEBI:CHEBI:24875; Evidence={ECO:0000250};
Function: Ceramide hydroxylase involved in the alpha-hydroxylation of sphingolipid-associated very long chain fatty acids. Hydroxylates the very long chain fatty acid of ceramides at C2 and C3. {ECO:0000269 PubMed:12006573, ECO:0000269 PubMed:16652392, ECO:0000269 PubMed:19074599, ECO:0000269 PubMed:9353282, ECO:0000269 PubMed:9368039, ECO:0000269 PubMed:9559540}.
Similarity: Belongs to the sterol desaturase family. SCS7 subfamily
Similarity: Belongs to the sterol desaturase family. SCS7 subfamily. {ECO:0000305}.
Similarity: Contains 1 cytochrome b5 heme-binding domain
Similarity: Contains 1 cytochrome b5 heme-binding domain. {ECO:0000255 PROSITE-ProRule:PRU00279}.
Subcellular Location: Endoplasmic reticulum membrane {ECO:0000269 PubMed:14562095}; Multi-pass membrane protein {ECO:0000269 PubMed:14562095}.
Subcellular Location: Endoplasmic reticulum membrane ; Multi-pass membrane protein .
BioCyc pathways: sphingolipid biosynthesis; sphingolipid biosynthesis (yeast)
GO function: fatty acid alpha-hydroxylase activity (IMP); heme binding (IEA); iron ion binding (IEA)
GO process: fatty acid biosynthetic process (IEA); inositolphosphoceramide metabolic process (IMP)
GO component: endoplasmic reticulum (IEA); integral component of membrane (IEA); membrane (ISS)
Domains: Cytochrome b5, heme-binding site; Cytochrome b5-like heme/steroid binding domain; Fatty_acid_hydroxylase; Inositolphosphorylceramide-B hydroxylase